Calcium
Gallus gallus, Comparative Toxicogenomics Database, MeSH D002118

Calcium affects the expression of mRNA:
- CALB1 (PMID 11435522)

Calcium affects the expression of protein:
- CALB1 (PMID 11435522)

Calcium results in increased activity of protein:
- PLCG2 (PMID 25903139)

Calcium results in increased activity of protein mutant form:
- PLCG2 (PMID 25903139)

Interactions in context:
- [Aluminum Chloride co-treated with Calcium] results in decreased expression of CALB1 mRNA (PMID 11435522)
- Calcium promotes the reaction [Acetylcholine results in increased activity of CHRNA7 protein] (PMID 16533908)
- F2RL1 protein affects the reaction [Thapsigargin results in increased transport of Calcium] (PMID 16123040)
- [Calcium results in increased activity of PLCG2 protein mutant form] which results in increased chemical synthesis of Inositol Phosphates (PMID 25903139)
- [Calcium results in increased activity of PLCG2 protein] which results in increased chemical synthesis of Inositol Phosphates (PMID 25903139)
